V1-13: pathway-derived functional interactions
Reactome functional interaction network. Organism: Homo sapiens.

- V1-13 acts on [catalysis, same complex, shared input] VAV1, VAV2, VAV3.
- V1-13 acts on [catalysis] BTK, C2, C4A, C4B, GAB2, GRAP2, GRB2, ITK, LAT, LAT2, LCP2, PRKCQ, RAC1, SHC1, SOS1, TEC.
- V1-13 acts on and is acted on by [activation, catalysis, same complex, shared input] C1QA, C1QB, C1QC.
- V1-13 acts on and is acted on by [catalysis, same complex, shared input] CD247, CD3G, FCGR1A, FCGR2A, FCGR3A, IGHG1, IGHG2, IGHG3, IGHG4, IGHV, IGHV1-2, IGHV1-46, IGHV1-69, IGHV2-5, IGHV2-70, IGHV3-11, IGHV3-13, IGHV3-23, IGHV3-30, IGHV3-33, IGHV3-48, IGHV3-53, IGHV3-7, IGHV3-9, IGHV4-34, IGHV4-39, IGHV4-59, IGHV7-81, IGLC1, IGLC2, IGLC3, IGLC6, IGLC7, PLCG1, PLCG2, SYK.
- V1-13 acts on and is acted on by [catalysis, shared input] IGKC, IGKV1-12, IGKV1-16, IGKV1-17, IGKV1-33, IGKV1-39, IGKV1-5, IGKV1D-12, IGKV1D-16, IGKV2-29, IGKV2-30, IGKV2D-28, IGKV2D-30, IGKV2D-40, IGKV3-11, IGKV3-15, IGKV3-20, IGKV3D-20, IGKV4-1, IGKV5-2, IGLV, IGLV1-40, IGLV1-44, IGLV1-47, IGLV1-51, IGLV2-11, IGLV2-14, IGLV2-23, IGLV2-8, IGLV3-1, IGLV3-19, IGLV3-21, IGLV3-25, IGLV3-27, IGLV6-57, IGLV7-43, V1-11, V1-16, V1-20, V1-3, V1-5, V1-7, V1-9, V2-11, V2-15, V2-17, V2-19, V2-8, V3-2, V3-3, V3-4, V4-1, V4-2, V4-6, V5-1, V5-4, V5-6.
- V1-13 is acted on by [activation] CRP.
- V1-13 is acted on by [catalysis, same complex] LYN.
- V1-13 is acted on by [catalysis] FGR, FYN, HCK, SRC, YES1.
- V1-13 is functionally linked, without direction, to [same complex, shared input] CRK, DOCK1, ELMO1, ELMO2, FCAMR, FCER1A, FCER1G, FCGR2B, MS4A2, PIK3CA, PIK3CB, PIK3R1, PIK3R2, SERPING1.
- V1-13 is functionally linked, without direction, to [same complex] AMBP, C1R, C1S, IGHA1, IGHA2, IGHE, JCHAIN.
- V1-13 is functionally linked, without direction, to [shared input] ACTR2, ACTR3, ARPC1A, ARPC1B, ARPC2, ARPC3, ARPC4, ARPC5, MYH2, MYO1C.